Left side:
- a plastoquinone: POLYMER:9562; formula C8H8O2(C5H8)n, charge (0)(0)n; polymer of CHEBI:17757
- NADH [NADH(2−)]: CHEBI:57945; formula C21H27N7O14P2, charge -2; SMILES NC(=O)C1=CN([C@@H]2O[C@H](COP(=O)([O-])OP(=O)([O-])OC[C@H]3O[C@@H](n4cnc5c(N)ncnc54)[C@H](O)[C@@H]3O)[C@@H](O)[C@H]2O)C=CC1
- n+1 x H(+) [hydron] (inside): CHEBI:15378; formula H, charge 1; SMILES [H+]
Right side:
- a plastoquinol: POLYMER:9561; formula C8H10O2(C5H8)n, charge (0)(0)n; polymer of CHEBI:62192
- NAD(+) [NAD(1−)]: CHEBI:57540; formula C21H26N7O14P2, charge -1; SMILES NC(=O)c1ccc[n+]([C@@H]2O[C@H](COP(=O)([O-])OP(=O)([O-])OC[C@H]3O[C@@H](n4cnc5c(N)ncnc54)[C@H](O)[C@@H]3O)[C@@H](O)[C@H]2O)c1
- n x H(+) [hydron] (outside): CHEBI:15378; formula H, charge 1; SMILES [H+]
Status: approved, transport across a membrane, chemically balanced.

- Leptolyngbya boryana (Plectonema boryanum): ndhI, NAD(P)H-quinone oxidoreductase subunit I (Q00236); ndhA, NAD(P)H-quinone oxidoreductase subunit 1 (Q00242; by sequence model); ndhG, NAD(P)H-quinone oxidoreductase chain 6 (Q00243); ndhE, NAD(P)H-quinone oxidoreductase subunit 4L (Q00244; by sequence model)
- Ligustrum vulgare (Common privet) (Ligustrum insulare): ndhF, NAD(P)H-quinone oxidoreductase subunit 5, chloroplastic (Q9TLA3)
- Liriodendron tulipifera (Tuliptree) (Tulip poplar): ndhB1, NAD(P)H-quinone oxidoreductase subunit 2 A, chloroplastic (P0CC84; by sequence model); ndhB2, NAD(P)H-quinone oxidoreductase subunit 2 B, chloroplastic (P0CC85; by sequence model); ndhH, NAD(P)H-quinone oxidoreductase subunit H, chloroplastic (Q0G9G3; by sequence model); ndhA, NAD(P)H-quinone oxidoreductase subunit 1, chloroplastic (Q0G9G4; by sequence model); ndhI, NAD(P)H-quinone oxidoreductase subunit I, chloroplastic (Q0G9G5; by sequence model); ndhG, NAD(P)H-quinone oxidoreductase subunit 6, chloroplastic (Q0G9G6); ndhE, NAD(P)H-quinone oxidoreductase subunit 4L, chloroplastic (Q0G9G7; by sequence model); ndhD, NAD(P)H-quinone oxidoreductase chain 4, chloroplastic (Q0G9G9; by sequence model); ndhF, NAD(P)H-quinone oxidoreductase subunit 5, chloroplastic (Q0G9H2); ndhC, NAD(P)H-quinone oxidoreductase subunit 3, chloroplastic (Q0G9L4; by sequence model); ndhK, NAD(P)H-quinone oxidoreductase subunit K, chloroplastic (Q0G9L5; by sequence model); ndhJ, NAD(P)H-quinone oxidoreductase subunit J, chloroplastic (Q0G9L6; by sequence model)
- Lobularia maritima (Sweet alyssum) (Alyssum maritimum): ndhJ, NAD(P)H-quinone oxidoreductase subunit J, chloroplastic (A4QLJ7; by sequence model); ndhK, NAD(P)H-quinone oxidoreductase subunit K, chloroplastic (A4QLJ8; by sequence model); ndhC, NAD(P)H-quinone oxidoreductase subunit 3, chloroplastic (A4QLJ9; by sequence model); ndhF, NAD(P)H-quinone oxidoreductase subunit 5, chloroplastic (A4QLP4); ndhD, NAD(P)H-quinone oxidoreductase chain 4, chloroplastic (A4QLP7; by sequence model); ndhE, NAD(P)H-quinone oxidoreductase subunit 4L, chloroplastic (A4QLP9; by sequence model); ndhG, NAD(P)H-quinone oxidoreductase subunit 6, chloroplastic (A4QLQ0); ndhI, NAD(P)H-quinone oxidoreductase subunit I, chloroplastic (A4QLQ1; by sequence model); ndhA, NAD(P)H-quinone oxidoreductase subunit 1, chloroplastic (A4QLQ2; by sequence model); ndhH, NAD(P)H-quinone oxidoreductase subunit H, chloroplastic (A4QLQ3; by sequence model)
- Lolium arundinaceum (Tall fescue) (Festuca arundinacea): ndhH, NAD(P)H-quinone oxidoreductase subunit H, chloroplastic (B8Y2U9; by sequence model)
- Lolium perenne (Perennial ryegrass): ndhF, NAD(P)H-quinone oxidoreductase subunit 5, chloroplastic (A8Y9D4); ndhD, NAD(P)H-quinone oxidoreductase chain 4, chloroplastic (A8Y9D7; by sequence model); ndhE, NAD(P)H-quinone oxidoreductase subunit 4L, chloroplastic (A8Y9D9; by sequence model); ndhG, NAD(P)H-quinone oxidoreductase subunit 6, chloroplastic (A8Y9E0); ndhH, NAD(P)H-quinone oxidoreductase subunit H, chloroplastic (A8Y9E3; by sequence model); ndhJ, NAD(P)H-quinone oxidoreductase subunit J, chloroplastic (A8Y9H3; by sequence model); ndhK, NAD(P)H-quinone oxidoreductase subunit K, chloroplastic (A8Y9H4; by sequence model); ndhC, NAD(P)H-quinone oxidoreductase subunit 3, chloroplastic (A8Y9H5; by sequence model); ndhB1, NAD(P)H-quinone oxidoreductase subunit 2 A, chloroplastic (P0CC86; by sequence model); ndhB2, NAD(P)H-quinone oxidoreductase subunit 2 B, chloroplastic (P0CC87; by sequence model)
- Lotus japonicus (Lotus corniculatus var. japonicus): ndhB1, NAD(P)H-quinone oxidoreductase subunit 2 A, chloroplastic (P0CC88; by sequence model); ndhB2, NAD(P)H-quinone oxidoreductase subunit 2 B, chloroplastic (P0CC89; by sequence model); ndhH, NAD(P)H-quinone oxidoreductase subunit H, chloroplastic (Q9BBN8; by sequence model); ndhA, NAD(P)H-quinone oxidoreductase subunit 1, chloroplastic (Q9BBN9; by sequence model); ndhI, NAD(P)H-quinone oxidoreductase subunit I, chloroplastic (Q9BBP0; by sequence model); ndhG, NAD(P)H-quinone oxidoreductase subunit 6, chloroplastic (Q9BBP1); ndhE, NAD(P)H-quinone oxidoreductase subunit 4L, chloroplastic (Q9BBP2; by sequence model); ndhD, NAD(P)H-quinone oxidoreductase chain 4, chloroplastic (Q9BBP3); ndhF, NAD(P)H-quinone oxidoreductase subunit 5, chloroplastic (Q9BBP6); ndhJ, NAD(P)H-quinone oxidoreductase subunit J, chloroplastic (Q9BBT6; by sequence model); ndhK, NAD(P)H-quinone oxidoreductase subunit K, chloroplastic (Q9BBT7; by sequence model); ndhC, NAD(P)H-quinone oxidoreductase subunit 3, chloroplastic (Q9BBT8; by sequence model)
- Loxothysanus sinuatus: ndhI, NAD(P)H-quinone oxidoreductase subunit I, chloroplastic (Q8HVQ0; by sequence model)
- Lundellianthus jaliscensis (Otopappus jaliscensis): ndhI, NAD(P)H-quinone oxidoreductase subunit I, chloroplastic (Q8HVP5; by sequence model)
- Lupinus luteus (European yellow lupine): ndhC, NAD(P)H-quinone oxidoreductase subunit 3, chloroplastic (P52765; by sequence model); ndhK, NAD(P)H-quinone oxidoreductase subunit K, chloroplastic (P52766; by sequence model); ndhJ, NAD(P)H-quinone oxidoreductase subunit J, chloroplastic (P92309; by sequence model)
- Madia sativa (Coast tarweed): ndhI, NAD(P)H-quinone oxidoreductase subunit I, chloroplastic (Q8HVP8; by sequence model)
- Maianthemum racemosum (False Solomon's-seal) (Smilacina racemosa): ndhB, NAD(P)H-quinone oxidoreductase subunit 2, chloroplastic (Q67IB5; by sequence model)
- Malvaviscus arboreus (Turk's cap) (Hibiscus malvaviscus): ndhF, NAD(P)H-quinone oxidoreductase subunit 5, chloroplastic (Q9MVL6)
- Manihot esculenta (Cassava) (Jatropha manihot): ndhJ, NAD(P)H-quinone oxidoreductase subunit J, chloroplastic (B1NWF3; by sequence model); ndhK, NAD(P)H-quinone oxidoreductase subunit K, chloroplastic (B1NWF4; by sequence model); ndhC, NAD(P)H-quinone oxidoreductase subunit 3, chloroplastic (B1NWF5; by sequence model); ndhF, NAD(P)H-quinone oxidoreductase subunit 5, chloroplastic (B1NWJ6); ndhD, NAD(P)H-quinone oxidoreductase chain 4, chloroplastic (B1NWJ9; by sequence model); ndhE, NAD(P)H-quinone oxidoreductase subunit 4L, chloroplastic (B1NWK1; by sequence model); ndhG, NAD(P)H-quinone oxidoreductase subunit 6, chloroplastic (B1NWK2); ndhH, NAD(P)H-quinone oxidoreductase subunit H, chloroplastic (B1NWK5; by sequence model); ndhB1, NAD(P)H-quinone oxidoreductase subunit 2 A, chloroplastic (P0CC90; by sequence model); ndhB2, NAD(P)H-quinone oxidoreductase subunit 2 B, chloroplastic (P0CC91; by sequence model)
- Marchantia polymorpha (Common liverwort) (Marchantia aquatica): ndhI, NAD(P)H-quinone oxidoreductase subunit I, chloroplastic (P06253; by sequence model); ndhA, NAD(P)H-quinone oxidoreductase subunit 1, chloroplastic (P06255; by sequence model); ndhB, NAD(P)H-quinone oxidoreductase subunit 2, chloroplastic (P06257; by sequence model); ndhC, NAD(P)H-quinone oxidoreductase subunit 3, chloroplastic (P06259; by sequence model); ndhE, NAD(P)H-quinone oxidoreductase subunit 4L, chloroplastic (P06260; by sequence model); ndhD, NAD(P)H-quinone oxidoreductase chain 4, chloroplastic (P06263); ndhF, NAD(P)H-quinone oxidoreductase subunit 5, chloroplastic (P06264); ndhG, NAD(P)H-quinone oxidoreductase subunit 6, chloroplastic (P06266); ndhK, NAD(P)H-quinone oxidoreductase subunit K, chloroplastic (P06410; by sequence model); ndhH, NAD(P)H-quinone oxidoreductase subunit H, chloroplastic (P12131; by sequence model); ndhJ, NAD(P)H-quinone oxidoreductase subunit J, chloroplastic (P12199; by sequence model)
- Marshallia caespitosa (Barbara's buttons): ndhI, NAD(P)H-quinone oxidoreductase subunit I, chloroplastic (Q8HVP7; by sequence model)
- Melampodium leucanthum (Black foot daisy): ndhI, NAD(P)H-quinone oxidoreductase subunit I, chloroplastic (Q8HVP6; by sequence model)
- Melanthera integrifolia (Kure atoll nehe) (Lipochaeta integrifolia): ndhI, NAD(P)H-quinone oxidoreductase subunit I, chloroplastic (Q8HVP9; by sequence model)
- Melanthera nivea (Snow squarestem) (Bidens nivea): ndhI, NAD(P)H-quinone oxidoreductase subunit I, chloroplastic (Q8HVN6; by sequence model)
- Mesostigma viride (Green alga): ndhF, NAD(P)H-quinone oxidoreductase subunit 5, chloroplastic (Q9MUK8); ndhH, NAD(P)H-quinone oxidoreductase subunit H, chloroplastic (Q9MUL0; by sequence model); ndhA, NAD(P)H-quinone oxidoreductase subunit 1, chloroplastic (Q9MUL1; by sequence model); ndhI, NAD(P)H-quinone oxidoreductase subunit I, chloroplastic (Q9MUL2; by sequence model); ndhG, NAD(P)H-quinone oxidoreductase subunit 6, chloroplastic (Q9MUL3); ndhE, NAD(P)H-quinone oxidoreductase subunit 4L, chloroplastic (Q9MUL4; by sequence model); ndhD, NAD(P)H-quinone oxidoreductase chain 4, chloroplastic (Q9MUM8); ndhB, NAD(P)H-quinone oxidoreductase subunit 2, chloroplastic (Q9MUQ6; by sequence model); ndhC, NAD(P)H-quinone oxidoreductase subunit 3, chloroplastic (Q9MUQ9; by sequence model); ndhK, NAD(P)H-quinone oxidoreductase subunit K, chloroplastic (Q9MUR0; by sequence model); ndhJ, NAD(P)H-quinone oxidoreductase subunit J, chloroplastic (Q9MUR1; by sequence model)
- Microcystis aeruginosa (strain NIES-843 / IAM M-2473): ndhB, NAD(P)H-quinone oxidoreductase subunit 2 (B0JHK5; by sequence model); ndhI, NAD(P)H-quinone oxidoreductase subunit I (B0JHQ4; by sequence model); ndhA, NAD(P)H-quinone oxidoreductase subunit 1 (B0JHQ5; by sequence model); ndhM, NAD(P)H-quinone oxidoreductase subunit M (B0JPD8; by sequence model); ndhD1, NAD(P)H-quinone oxidoreductase chain 4 1 (B0JPG4; by sequence model); ndhO, NAD(P)H-quinone oxidoreductase subunit O (B0JRM7; by sequence model); ndhD2, NAD(P)H-quinone oxidoreductase chain 4 2 (B0JS85; by sequence model); ndhC, NAD(P)H-quinone oxidoreductase subunit 3 (B0JSV4; by sequence model); ndhK, NAD(P)H-quinone oxidoreductase subunit K (B0JSV5; by sequence model); ndhJ, NAD(P)H-quinone oxidoreductase subunit J (B0JSV6; by sequence model); ndhL, NAD(P)H-quinone oxidoreductase subunit L (B0JWY5; by sequence model); ndhH, NAD(P)H-quinone oxidoreductase subunit H (B0JY10; by sequence model); ndhN, NAD(P)H-quinone oxidoreductase subunit N (B0JY52; by sequence model)
- Milleria quinqueflora (Cocolmeca): ndhI, NAD(P)H-quinone oxidoreductase subunit I, chloroplastic (Q8HVP4; by sequence model)
- Monactis pallatangensis: ndhI, NAD(P)H-quinone oxidoreductase subunit I, chloroplastic (Q8HVP3; by sequence model)
- Monolopia congdonii (San Joaquin woollythread) (Eatonella congdonii): ndhI, NAD(P)H-quinone oxidoreductase subunit I, chloroplastic (Q8HVQ3; by sequence model)
- Monolopia gracilens (Woodland monolopia): ndhI, NAD(P)H-quinone oxidoreductase subunit I, chloroplastic (Q8HVP2; by sequence model)
- Montanoa revealii: ndhI, NAD(P)H-quinone oxidoreductase subunit I, chloroplastic (Q8HVP1; by sequence model)
- Morus indica (Mulberry): ndhB1, NAD(P)H-quinone oxidoreductase subunit 2 A, chloroplastic (P0CC92; by sequence model); ndhB2, NAD(P)H-quinone oxidoreductase subunit 2 B, chloroplastic (P0CC93; by sequence model); ndhH, NAD(P)H-quinone oxidoreductase subunit H, chloroplastic (Q09WW2; by sequence model); ndhA, NAD(P)H-quinone oxidoreductase subunit 1, chloroplastic (Q09WW3; by sequence model); ndhI, NAD(P)H-quinone oxidoreductase subunit I, chloroplastic (Q09WW4; by sequence model); ndhG, NAD(P)H-quinone oxidoreductase subunit 6, chloroplastic (Q09WW5); ndhE, NAD(P)H-quinone oxidoreductase subunit 4L, chloroplastic (Q09WW6; by sequence model); ndhD, NAD(P)H-quinone oxidoreductase chain 4, chloroplastic (Q09WW8; by sequence model); ndhF, NAD(P)H-quinone oxidoreductase subunit 5, chloroplastic (Q09WX1); ndhC, NAD(P)H-quinone oxidoreductase subunit 3, chloroplastic (Q09X12; by sequence model); ndhK, NAD(P)H-quinone oxidoreductase subunit K, chloroplastic (Q09X13; by sequence model); ndhJ, NAD(P)H-quinone oxidoreductase subunit J, chloroplastic (Q09X14; by sequence model)
- Muilla maritima (Sea muilla) (Hesperoscordum maritimum): ndhB, NAD(P)H-quinone oxidoreductase subunit 2, chloroplastic (Q67IB2; by sequence model)
- Muscari comosum (Tassel grape hyacinth) (Leopoldia comosa): ndhB, NAD(P)H-quinone oxidoreductase subunit 2, chloroplastic (Q67IA9; by sequence model)
- Mutisia acuminata: ndhF, NAD(P)H-quinone oxidoreductase subunit 5, chloroplastic (Q32551)
- Nandina domestica (Heavenly bamboo): ndhB1, NAD(P)H-quinone oxidoreductase subunit 2 A, chloroplastic (P0CC94; by sequence model); ndhB2, NAD(P)H-quinone oxidoreductase subunit 2 B, chloroplastic (P0CC95; by sequence model); ndhH, NAD(P)H-quinone oxidoreductase subunit H, chloroplastic (Q09FQ4; by sequence model); ndhA, NAD(P)H-quinone oxidoreductase subunit 1, chloroplastic (Q09FQ5; by sequence model); ndhI, NAD(P)H-quinone oxidoreductase subunit I, chloroplastic (Q09FQ6; by sequence model); ndhG, NAD(P)H-quinone oxidoreductase subunit 6, chloroplastic (Q09FQ7); ndhE, NAD(P)H-quinone oxidoreductase subunit 4L, chloroplastic (Q09FQ8; by sequence model); ndhD, NAD(P)H-quinone oxidoreductase chain 4, chloroplastic (Q09FR0; by sequence model); ndhF, NAD(P)H-quinone oxidoreductase subunit 5, chloroplastic (Q09FR3); ndhC, NAD(P)H-quinone oxidoreductase subunit 3, chloroplastic (Q09FV6; by sequence model); ndhK, NAD(P)H-quinone oxidoreductase subunit K, chloroplastic (Q09FV7; by sequence model); ndhJ, NAD(P)H-quinone oxidoreductase subunit J, chloroplastic (Q09FV8; by sequence model)
- Narcissus elegans (Daffodil) (Hermione elegans): ndhB, NAD(P)H-quinone oxidoreductase subunit 2, chloroplastic (Q67IA6; by sequence model)
- Nasturtium officinale (Watercress) (Rorippa nasturtium-aquaticum): ndhJ, NAD(P)H-quinone oxidoreductase subunit J, chloroplastic (A4QLT6; by sequence model); ndhK, NAD(P)H-quinone oxidoreductase subunit K, chloroplastic (A4QLT7; by sequence model); ndhC, NAD(P)H-quinone oxidoreductase subunit 3, chloroplastic (A4QLT8; by sequence model); ndhF, NAD(P)H-quinone oxidoreductase subunit 5, chloroplastic (A4QLY2); ndhD, NAD(P)H-quinone oxidoreductase chain 4, chloroplastic (A4QLY5; by sequence model); ndhE, NAD(P)H-quinone oxidoreductase subunit 4L, chloroplastic (A4QLY7; by sequence model); ndhG, NAD(P)H-quinone oxidoreductase subunit 6, chloroplastic (A4QLY8); ndhI, NAD(P)H-quinone oxidoreductase subunit I, chloroplastic (A4QLY9; by sequence model); ndhA, NAD(P)H-quinone oxidoreductase subunit 1, chloroplastic (A4QLZ0; by sequence model); ndhH, NAD(P)H-quinone oxidoreductase subunit H, chloroplastic (A4QLZ1; by sequence model)
- Nephroselmis olivacea (Green alga): ndhE, NAD(P)H-quinone oxidoreductase subunit 4L, chloroplastic (Q9TKV2; by sequence model); ndhG, NAD(P)H-quinone oxidoreductase subunit 6, chloroplastic (Q9TKV3); ndhI, NAD(P)H-quinone oxidoreductase subunit I, chloroplastic (Q9TKV4; by sequence model); ndhA, NAD(P)H-quinone oxidoreductase subunit 1, chloroplastic (Q9TKV5; by sequence model); ndhH, NAD(P)H-quinone oxidoreductase subunit H, chloroplastic (Q9TKV6; by sequence model); ndhF, NAD(P)H-quinone oxidoreductase subunit 5, chloroplastic (Q9TKV7); ndhD, NAD(P)H-quinone oxidoreductase chain 4, chloroplastic (Q9TKV8); ndhC, NAD(P)H-quinone oxidoreductase subunit 3, chloroplastic (Q9TKX9; by sequence model); ndhK, NAD(P)H-quinone oxidoreductase subunit K, chloroplastic (Q9TKY0; by sequence model); ndhB, NAD(P)H-quinone oxidoreductase subunit 2, chloroplastic (Q9TL07; by sequence model)
- Neurolaena lobata (Jackass bitters) (Conyza lobata): ndhI, NAD(P)H-quinone oxidoreductase subunit I, chloroplastic (Q8HVP0; by sequence model)
- Nicotiana sylvestris (Wood tobacco) (South American tobacco): ndhB1, NAD(P)H-quinone oxidoreductase subunit 2 A, chloroplastic (P0CC96; by sequence model); ndhB2, NAD(P)H-quinone oxidoreductase subunit 2 B, chloroplastic (P0CC97; by sequence model); ndhC, NAD(P)H-quinone oxidoreductase subunit 3, chloroplastic (Q3C1J7; by sequence model); ndhK, NAD(P)H-quinone oxidoreductase subunit K, chloroplastic (Q3C1J8; by sequence model); ndhJ, NAD(P)H-quinone oxidoreductase subunit J, chloroplastic (Q3C1J9; by sequence model); ndhF, NAD(P)H-quinone oxidoreductase subunit 5, chloroplastic (Q3C1N9); ndhH, NAD(P)H-quinone oxidoreductase subunit H, chloroplastic (Q3C1P8; by sequence model); ndhA, NAD(P)H-quinone oxidoreductase subunit 1, chloroplastic (Q3C1P9; by sequence model); ndhI, NAD(P)H-quinone oxidoreductase subunit I, chloroplastic (Q3C1Q0; by sequence model); ndhG, NAD(P)H-quinone oxidoreductase subunit 6, chloroplastic (Q3C1Q1); ndhE, NAD(P)H-quinone oxidoreductase subunit 4L, chloroplastic (Q3C1Q2; by sequence model); ndhD, NAD(P)H-quinone oxidoreductase chain 4, chloroplastic (Q3C1Q4; by sequence model)
- Nicotiana tabacum (Common tobacco): ndhI, NAD(P)H-quinone oxidoreductase subunit I, chloroplastic (P06252; by sequence model); ndhA, NAD(P)H-quinone oxidoreductase subunit 1, chloroplastic (P06254; by sequence model); ndhC, NAD(P)H-quinone oxidoreductase subunit 3, chloroplastic (P06258; by sequence model); ndhE, NAD(P)H-quinone oxidoreductase subunit 4L, chloroplastic (P06261; by sequence model); ndhD, NAD(P)H-quinone oxidoreductase chain 4, chloroplastic (P06262); ndhF, NAD(P)H-quinone oxidoreductase subunit 5, chloroplastic (P06265); ndhK, NAD(P)H-quinone oxidoreductase subunit K, chloroplastic (P06409; by sequence model); ndhB1, NAD(P)H-quinone oxidoreductase subunit 2 A, chloroplastic (P0CC98; by sequence model); ndhB2, NAD(P)H-quinone oxidoreductase subunit 2 B, chloroplastic (P0CC99; by sequence model); ndhH, NAD(P)H-quinone oxidoreductase subunit H, chloroplastic (P12133; by sequence model); ndhJ, NAD(P)H-quinone oxidoreductase subunit J, chloroplastic (P12201; by sequence model); ndhG, NAD(P)H-quinone oxidoreductase subunit 6, chloroplastic (Q32722)
- Nicotiana tomentosiformis (Tobacco): ndhB1, NAD(P)H-quinone oxidoreductase subunit 2 A, chloroplastic (P0CD00; by sequence model); ndhB2, NAD(P)H-quinone oxidoreductase subunit 2 B, chloroplastic (P0CD01; by sequence model); ndhH, NAD(P)H-quinone oxidoreductase subunit H, chloroplastic (Q33BW6; by sequence model); ndhA, NAD(P)H-quinone oxidoreductase subunit 1, chloroplastic (Q33BW7; by sequence model); ndhI, NAD(P)H-quinone oxidoreductase subunit I, chloroplastic (Q33BW8; by sequence model); ndhG, NAD(P)H-quinone oxidoreductase subunit 6, chloroplastic (Q33BW9); ndhE, NAD(P)H-quinone oxidoreductase subunit 4L, chloroplastic (Q33BX0; by sequence model); ndhD, NAD(P)H-quinone oxidoreductase chain 4, chloroplastic (Q33BX2; by sequence model); ndhF, NAD(P)H-quinone oxidoreductase subunit 5, chloroplastic (Q33BX5); ndhC, NAD(P)H-quinone oxidoreductase subunit 3, chloroplastic (Q33C29; by sequence model); ndhK, NAD(P)H-quinone oxidoreductase subunit K, chloroplastic (Q33C30; by sequence model); ndhJ, NAD(P)H-quinone oxidoreductase subunit J, chloroplastic (Q33C31; by sequence model)
- Nostoc punctiforme (strain ATCC 29133 / PCC 73102): ndhN, NAD(P)H-quinone oxidoreductase subunit N (B2ITQ6; by sequence model); ndhM, NAD(P)H-quinone oxidoreductase subunit M (B2IZS8; by sequence model); ndhL, NAD(P)H-quinone oxidoreductase subunit L (B2J0I9; by sequence model); ndhH, NAD(P)H-quinone oxidoreductase subunit H (B2J184; by sequence model); ndhB, NAD(P)H-quinone oxidoreductase subunit 2 (B2J565; by sequence model); ndhO, NAD(P)H-quinone oxidoreductase subunit O (B2J5F9; by sequence model); ndhJ, NAD(P)H-quinone oxidoreductase subunit J (B2J6S5; by sequence model); ndhK, NAD(P)H-quinone oxidoreductase subunit K (B2J6S6; by sequence model); ndhC, NAD(P)H-quinone oxidoreductase subunit 3 (B2J6S7; by sequence model); ndhA, NAD(P)H-quinone oxidoreductase subunit 1 (B2J7W4; by sequence model)
- Nostoc sp. (strain PCC 7120 / SAG 25.82 / UTEX 2576): ndhC, NAD(P)H-quinone oxidoreductase subunit 3 (P0A3S5; by sequence model); ndhK, NAD(P)H-quinone oxidoreductase subunit K (Q44240; by sequence model); ndhJ, NAD(P)H-quinone oxidoreductase subunit J (Q44241; by sequence model); ndhD3, NAD(P)H-quinone oxidoreductase chain 4-3 (Q8YM86); ndhB, NAD(P)H-quinone oxidoreductase subunit 2 (Q8YMQ0; by sequence model); ndhL, NAD(P)H-quinone oxidoreductase subunit L (Q8YMW5; by sequence model); ndhO, NAD(P)H-quinone oxidoreductase subunit O (Q8YP79; by sequence model); ndhN, NAD(P)H-quinone oxidoreductase subunit N (Q8YPH8; by sequence model); ndhD2, NAD(P)H-quinone oxidoreductase chain 4-2 (Q8YQ78); ndhH, NAD(P)H-quinone oxidoreductase subunit H (Q8YRT8; by sequence model); ndhM, NAD(P)H-quinone oxidoreductase subunit M (Q8YW84; by sequence model); ndhD1, NAD(P)H-quinone oxidoreductase chain 4 1 (Q8YZV7; by sequence model); ndhG, NAD(P)H-quinone oxidoreductase chain 6 (Q8Z075); ndhA, NAD(P)H-quinone oxidoreductase subunit 1 (Q8Z076; by sequence model); ndhE, NAD(P)H-quinone oxidoreductase subunit 4L (Q9WWM4; by sequence model); ndhI, NAD(P)H-quinone oxidoreductase subunit I (Q9WWM6; by sequence model)
- Nuphar advena (Common spatterdock) (Nuphar lutea subsp. advena): ndhJ, NAD(P)H-quinone oxidoreductase subunit J, chloroplastic (A1XFV8; by sequence model); ndhK, NAD(P)H-quinone oxidoreductase subunit K, chloroplastic (A1XFV9; by sequence model); ndhC, NAD(P)H-quinone oxidoreductase subunit 3, chloroplastic (A1XFW0; by sequence model); ndhF, NAD(P)H-quinone oxidoreductase subunit 5, chloroplastic (A1XG02); ndhD, NAD(P)H-quinone oxidoreductase chain 4, chloroplastic (A1XG05; by sequence model); ndhE, NAD(P)H-quinone oxidoreductase subunit 4L, chloroplastic (A1XG07; by sequence model); ndhG, NAD(P)H-quinone oxidoreductase subunit 6, chloroplastic (A1XG08); ndhI, NAD(P)H-quinone oxidoreductase subunit I, chloroplastic (A1XG09; by sequence model); ndhA, NAD(P)H-quinone oxidoreductase subunit 1, chloroplastic (A1XG10; by sequence model); ndhH, NAD(P)H-quinone oxidoreductase subunit H, chloroplastic (A1XG11; by sequence model); ndhB1, NAD(P)H-quinone oxidoreductase subunit 2 A, chloroplastic (P0CD02; by sequence model); ndhB2, NAD(P)H-quinone oxidoreductase subunit 2 B, chloroplastic (P0CD03; by sequence model)
- Nymphaea alba (White water-lily) (Castalia alba): ndhB1, NAD(P)H-quinone oxidoreductase subunit 2 A, chloroplastic (P0CD04; by sequence model); ndhB2, NAD(P)H-quinone oxidoreductase subunit 2 B, chloroplastic (P0CD05; by sequence model); ndhH, NAD(P)H-quinone oxidoreductase subunit H, chloroplastic (Q6EVZ4; by sequence model); ndhA, NAD(P)H-quinone oxidoreductase subunit 1, chloroplastic (Q6EVZ5; by sequence model); ndhI, NAD(P)H-quinone oxidoreductase subunit I, chloroplastic (Q6EVZ6; by sequence model); ndhG, NAD(P)H-quinone oxidoreductase subunit 6, chloroplastic (Q6EVZ7); ndhE, NAD(P)H-quinone oxidoreductase subunit 4L, chloroplastic (Q6EVZ8; by sequence model); ndhD, NAD(P)H-quinone oxidoreductase chain 4, chloroplastic (Q6EW00; by sequence model); ndhF, NAD(P)H-quinone oxidoreductase subunit 5, chloroplastic (Q6EW03); ndhC, NAD(P)H-quinone oxidoreductase subunit 3, chloroplastic (Q6EW43; by sequence model); ndhK, NAD(P)H-quinone oxidoreductase subunit K, chloroplastic (Q6EW44; by sequence model); ndhJ, NAD(P)H-quinone oxidoreductase subunit J, chloroplastic (Q6EW45; by sequence model)
- Oblivia mikanioides (Salmea mikanioides): ndhI, NAD(P)H-quinone oxidoreductase subunit I, chloroplastic (Q8HVN9; by sequence model)
- Oenothera argillicola (Appalachian evening primrose): ndhC, NAD(P)H-quinone oxidoreductase subunit 3, chloroplastic (B0Z4L2; by sequence model); ndhK, NAD(P)H-quinone oxidoreductase subunit K, chloroplastic (B0Z4L3; by sequence model); ndhJ, NAD(P)H-quinone oxidoreductase subunit J, chloroplastic (B0Z4L4; by sequence model); ndhF, NAD(P)H-quinone oxidoreductase subunit 5, chloroplastic (B0Z4S2); ndhD, NAD(P)H-quinone oxidoreductase chain 4, chloroplastic (B0Z4S5; by sequence model); ndhE, NAD(P)H-quinone oxidoreductase subunit 4L, chloroplastic (B0Z4S7; by sequence model); ndhG, NAD(P)H-quinone oxidoreductase subunit 6, chloroplastic (B0Z4S8); ndhH, NAD(P)H-quinone oxidoreductase subunit H, chloroplastic (B0Z4T1; by sequence model); ndhB1, NAD(P)H-quinone oxidoreductase subunit 2 A, chloroplastic (P0CD06; by sequence model); ndhB2, NAD(P)H-quinone oxidoreductase subunit 2 B, chloroplastic (P0CD07; by sequence model)
- Oenothera biennis (German evening primrose) (Onagra biennis): ndhC, NAD(P)H-quinone oxidoreductase subunit 3, chloroplastic (B0Z4U6; by sequence model); ndhK, NAD(P)H-quinone oxidoreductase subunit K, chloroplastic (B0Z4U7; by sequence model); ndhJ, NAD(P)H-quinone oxidoreductase subunit J, chloroplastic (B0Z4U8; by sequence model); ndhF, NAD(P)H-quinone oxidoreductase subunit 5, chloroplastic (B0Z506); ndhD, NAD(P)H-quinone oxidoreductase chain 4, chloroplastic (B0Z509; by sequence model); ndhE, NAD(P)H-quinone oxidoreductase subunit 4L, chloroplastic (B0Z511; by sequence model); ndhG, NAD(P)H-quinone oxidoreductase subunit 6, chloroplastic (B0Z512); ndhH, NAD(P)H-quinone oxidoreductase subunit H, chloroplastic (B0Z515; by sequence model); ndhB1, NAD(P)H-quinone oxidoreductase subunit 2 A, chloroplastic (P0CD08; by sequence model); ndhB2, NAD(P)H-quinone oxidoreductase subunit 2 B, chloroplastic (P0CD09; by sequence model)
- Oenothera elata subsp. hookeri (Hooker's evening primrose) (Oenothera hookeri): ndhB1, NAD(P)H-quinone oxidoreductase subunit 2 A, chloroplastic (P0CD10; by sequence model); ndhB2, NAD(P)H-quinone oxidoreductase subunit 2 B, chloroplastic (P0CD11; by sequence model); ndhD, NAD(P)H-quinone oxidoreductase chain 4, chloroplastic (P58419); ndhH, NAD(P)H-quinone oxidoreductase subunit H, chloroplastic (Q9MTH6; by sequence model); ndhA, NAD(P)H-quinone oxidoreductase subunit 1, chloroplastic (Q9MTH7; by sequence model); ndhI, NAD(P)H-quinone oxidoreductase subunit I, chloroplastic (Q9MTH8; by sequence model); ndhG, NAD(P)H-quinone oxidoreductase subunit 6, chloroplastic (Q9MTH9); ndhE, NAD(P)H-quinone oxidoreductase subunit 4L, chloroplastic (Q9MTI0; by sequence model); ndhF, NAD(P)H-quinone oxidoreductase subunit 5, chloroplastic (Q9MTI4); ndhJ, NAD(P)H-quinone oxidoreductase subunit J, chloroplastic (Q9MTP3; by sequence model); ndhK, NAD(P)H-quinone oxidoreductase subunit K, chloroplastic (Q9MTP4; by sequence model); ndhC, NAD(P)H-quinone oxidoreductase subunit 3, chloroplastic (Q9MTP5; by sequence model)
- Oenothera glazioviana (Large-flowered evening primrose) (Oenothera erythrosepala): ndhC, NAD(P)H-quinone oxidoreductase subunit 3, chloroplastic (B0Z530; by sequence model); ndhK, NAD(P)H-quinone oxidoreductase subunit K, chloroplastic (B0Z531; by sequence model); ndhJ, NAD(P)H-quinone oxidoreductase subunit J, chloroplastic (B0Z532; by sequence model); ndhF, NAD(P)H-quinone oxidoreductase subunit 5, chloroplastic (B0Z590); ndhD, NAD(P)H-quinone oxidoreductase chain 4, chloroplastic (B0Z593; by sequence model); ndhE, NAD(P)H-quinone oxidoreductase subunit 4L, chloroplastic (B0Z595; by sequence model); ndhG, NAD(P)H-quinone oxidoreductase subunit 6, chloroplastic (B0Z596); ndhH, NAD(P)H-quinone oxidoreductase subunit H, chloroplastic (B0Z599; by sequence model); ndhB1, NAD(P)H-quinone oxidoreductase subunit 2 A, chloroplastic (P0CD12; by sequence model); ndhB2, NAD(P)H-quinone oxidoreductase subunit 2 B, chloroplastic (P0CD13; by sequence model)
- Oenothera parviflora (Small-flowered evening primrose) (Oenothera cruciata): ndhC, NAD(P)H-quinone oxidoreductase subunit 3, chloroplastic (B0Z5B4; by sequence model); ndhK, NAD(P)H-quinone oxidoreductase subunit K, chloroplastic (B0Z5B5; by sequence model); ndhJ, NAD(P)H-quinone oxidoreductase subunit J, chloroplastic (B0Z5B6; by sequence model); ndhF, NAD(P)H-quinone oxidoreductase subunit 5, chloroplastic (B0Z5H4); ndhD, NAD(P)H-quinone oxidoreductase chain 4, chloroplastic (B0Z5H7; by sequence model); ndhE, NAD(P)H-quinone oxidoreductase subunit 4L, chloroplastic (B0Z5H9; by sequence model); ndhG, NAD(P)H-quinone oxidoreductase subunit 6, chloroplastic (B0Z5I0); ndhH, NAD(P)H-quinone oxidoreductase subunit H, chloroplastic (B0Z5I3; by sequence model); ndhB1, NAD(P)H-quinone oxidoreductase subunit 2 A, chloroplastic (P0CD14; by sequence model); ndhB2, NAD(P)H-quinone oxidoreductase subunit 2 B, chloroplastic (P0CD15; by sequence model)
- Olimarabidopsis pumila (Dwarf rocket) (Arabidopsis griffithiana): ndhJ, NAD(P)H-quinone oxidoreductase subunit J, chloroplastic (A4QJT6; by sequence model); ndhK, NAD(P)H-quinone oxidoreductase subunit K, chloroplastic (A4QJT7; by sequence model); ndhC, NAD(P)H-quinone oxidoreductase subunit 3, chloroplastic (A4QJT8; by sequence model); ndhF, NAD(P)H-quinone oxidoreductase subunit 5, chloroplastic (A4QJX9); ndhD, NAD(P)H-quinone oxidoreductase chain 4, chloroplastic (A4QJY2; by sequence model); ndhE, NAD(P)H-quinone oxidoreductase subunit 4L, chloroplastic (A4QJY4; by sequence model); ndhG, NAD(P)H-quinone oxidoreductase subunit 6, chloroplastic (A4QJY5); ndhI, NAD(P)H-quinone oxidoreductase subunit I, chloroplastic (A4QJY6; by sequence model); ndhA, NAD(P)H-quinone oxidoreductase subunit 1, chloroplastic (A4QJY7; by sequence model); ndhH, NAD(P)H-quinone oxidoreductase subunit H, chloroplastic (A4QJY8; by sequence model)
- Oryza nivara (Indian wild rice) (Oryza sativa f. spontanea): ndhB1, NAD(P)H-quinone oxidoreductase subunit 2 A, chloroplastic (P0CD16; by sequence model); ndhB2, NAD(P)H-quinone oxidoreductase subunit 2 B, chloroplastic (P0CD17; by sequence model); ndhH, NAD(P)H-quinone oxidoreductase subunit H, chloroplastic (Q6ENA1; by sequence model); ndhA, NAD(P)H-quinone oxidoreductase subunit 1, chloroplastic (Q6ENA2; by sequence model); ndhI, NAD(P)H-quinone oxidoreductase subunit I, chloroplastic (Q6ENA3; by sequence model); ndhG, NAD(P)H-quinone oxidoreductase subunit 6, chloroplastic (Q6ENA4); ndhE, NAD(P)H-quinone oxidoreductase subunit 4L, chloroplastic (Q6ENA5; by sequence model); ndhD, NAD(P)H-quinone oxidoreductase chain 4, chloroplastic (Q6ENA7; by sequence model); ndhF, NAD(P)H-quinone oxidoreductase subunit 5, chloroplastic (Q6ENB0); ndhC, NAD(P)H-quinone oxidoreductase subunit 3, chloroplastic (Q6ENG9; by sequence model); ndhK, NAD(P)H-quinone oxidoreductase subunit K, chloroplastic (Q6ENH0; by sequence model); ndhJ, NAD(P)H-quinone oxidoreductase subunit J, chloroplastic (Q6ENH1; by sequence model)
- Oryza sativa (Rice): ndhC, NAD(P)H-quinone oxidoreductase subunit 3, chloroplastic (P0C320; by sequence model); ndhD, NAD(P)H-quinone oxidoreductase chain 4, chloroplastic (P0C323); ndhF, NAD(P)H-quinone oxidoreductase subunit 5, chloroplastic (P0C326); ndhG, NAD(P)H-quinone oxidoreductase subunit 6, chloroplastic (P0C329); ndhE, NAD(P)H-quinone oxidoreductase subunit 4L, chloroplastic (P0C332; by sequence model); ndhH, NAD(P)H-quinone oxidoreductase subunit H, chloroplastic (P0C335; by sequence model); ndhJ, NAD(P)H-quinone oxidoreductase subunit J, chloroplastic (P0C338; by sequence model); ndhK, NAD(P)H-quinone oxidoreductase subunit K, chloroplastic (P0C341; by sequence model); ndhA, NAD(P)H-quinone oxidoreductase subunit 1, chloroplastic (P0C344); ndhI, NAD(P)H-quinone oxidoreductase subunit I, chloroplastic (P0C384; by sequence model); ndhB1, NAD(P)H-quinone oxidoreductase subunit 2 A, chloroplastic (P0CD18; by sequence model); ndhB2, NAD(P)H-quinone oxidoreductase subunit 2 B, chloroplastic (P0CD19; by sequence model)
- Oryza sativa subsp. indica (Rice): ndhM, NAD(P)H-quinone oxidoreductase subunit M, chloroplastic (A2XVZ1; curator inference); ndhC, NAD(P)H-quinone oxidoreductase subunit 3, chloroplastic (P0C321; by sequence model); ndhD, NAD(P)H-quinone oxidoreductase chain 4, chloroplastic (P0C324); ndhF, NAD(P)H-quinone oxidoreductase subunit 5, chloroplastic (P0C327); ndhG, NAD(P)H-quinone oxidoreductase subunit 6, chloroplastic (P0C330); ndhE, NAD(P)H-quinone oxidoreductase subunit 4L, chloroplastic (P0C333; by sequence model); ndhH, NAD(P)H-quinone oxidoreductase subunit H, chloroplastic (P0C336; by sequence model); ndhJ, NAD(P)H-quinone oxidoreductase subunit J, chloroplastic (P0C339; by sequence model); ndhK, NAD(P)H-quinone oxidoreductase subunit K, chloroplastic (P0C342; by sequence model); ndhA, NAD(P)H-quinone oxidoreductase subunit 1, chloroplastic (P0C345); ndhI, NAD(P)H-quinone oxidoreductase subunit I, chloroplastic (P0C385; by sequence model); ndhB1, NAD(P)H-quinone oxidoreductase subunit 2 A, chloroplastic (P0CD20; by sequence model); ndhB2, NAD(P)H-quinone oxidoreductase subunit 2 B, chloroplastic (P0CD21; by sequence model)

These participants make up RHEA:42608: a plastoquinone + NADH + (n+1) H(+)(in) = a plastoquinol + NAD(+) + n H(+)(out) (part 3 of 5)
